# IDUA deficiency
KEGG variant 3425v1, Homo sapiens
Type: Loss of function
Gene: IDUA  alpha-L-iduronidase isoform a precursor

Variations:
- mutations; OmimVar: 252800

Networks:
- Glycosaminoglycan degradation (nt06012)
- Lysosome (nt06551)

Diseases:
- Mucopolysaccharidosis type I (H00128)

Drugs that target it:
- Laronidase: D04670<JP/US>

References:
- Atceken N et al. Evaluation and identification of IDUA gene mutations in Turkishpatients with mucopolysaccharidosis type I. Turk J Med Sci 46:404-8 (2016) doi:10.3906/sag-1411-160
- Uttarilli A et al. Identification and characterization of 20 novel pathogenic variants in 60 unrelated Indian patients with mucopolysaccharidoses type I and type II. Clin Genet 90:496-508 (2016) doi:10.1111/cge.12795
